Relations of Homo sapiens AGXT2 in Comparative Toxicogenomics Database, through Pathway Commons
Gene-to-gene relations here were derived automatically, often by joining two papers through a shared chemical. They need not mean that one gene acts on the other.

AGXT2 is affected by 17beta-estradiol [PMID 20106945]; 2,3,7,8-tetrachlorodibenzodioxine [PMID 22298810, 26159488]; CGP 52608 [PMID 28238834]; N-Nitrosopyrrolidine [PMID 32234424]; O-methyleugenol [PMID 32234424]; Rosiglitazone [PMID 21515302, 25572481]; aflatoxin B1 [PMID 20106945, 22100608, 27153756]; benzo[a]pyrene [PMID 21871943, 27901495, 32234424]; bisphenol A [PMID 32028606]; cyclosporin A [PMID 19770486, 20106945, 27989131]; endosulfan [PMID 26159488]; fenofibrate [PMID 25572481]; paracetamol [PMID 21420995, 29067470]; perfluorononanoic acid [PMID 32588087]; perfluorooctane-1-sulfonic acid [PMID 33772556]; perfluorooctanoic acid [PMID 33772556]; sodium arsenite [PMID 29301061, 29361514, 37682722]; titanium dioxide [PMID 34973136]; troglitazone [PMID 21515302, 25572481]; valproic acid [PMID 29154799].
AGXT2 is in a complex with RORA.